Organism: Arabidopsis thaliana
Source: AraCyc PMN 17

Steps:
1. 3-dehydroquinate <=> H2O + 3-dehydroshikimate (EC 4.2.1.10)
   enzyme: dehydroquinate dehydratase, encoded by AT3G06350; evidence: PMID 16784230, 18633119, 18431481. Note: DHQ-SDH is a multifunctional enzyme. The enzyme atalyzes two consecutive reactions in the shikimate biosynthesis pathway, transforming 3-dehydroquinate (DQ) to 3-dehydroshikimate (DHS) and then to shikimate [PMID 16784230]. In addition, the enzyme can catalyze the oxidation of 3-dehydroshikimate to 3,5-didehydroshikimate, which immidiately and spontaneously rearranges to form gallate [PMID 21279669]. The enzyme has been co-crystalized with a few different substrates to elucidate its structure and bifunctional behavior [PMID 16784230]. These studies reveal that the enzyme has a concave architecture that places the active sites for the two different enzymatic activities in a face-to-face arrangement. Two compounds associated with the first reaction DQ and DHS can be siphoned off into quinate metabolic pathways. While quinates may act as important anti-herbivory and cell wall precursor compounds, it is likley important for plants to maintain a constant flux through the shikimate pathway. The bifunctional nature of this enzyme may promote that outcome by creating a higher effective concentration of DHS at the shikimate dehydrogenase active site, thus reducing the tendency for DHS to exit the chorismate biosynthetic pathway [PMID 16784230]. A series of single amino-acid change shikimate dehydrogenase active site mutants were tested in vitro to better understand this phenomenon [PMID 16784230]. The dehydroquinate dehydratase activity was not extensively characterized, but, when DQ was added to the DHQ-SDH crystal, it led to the formation of a Lys-241-dehydroshikimate Schiff base in the dehydroquinate dehydratase active site. This protein is localized to the cholorplast [PMID 18633119] and may be present in the stroma [PMID 18431481]. Studies on DHQ-SDH were performed using a truncated version of the protein lacking the first 88-amino acids of the full-length protein. They are predicted to serve as the N-terminal transit peptide directing this protein to the chloroplast [PMID 16784230].
2. 3-dehydroshikimate + NADP+ => 3,5-didehydroshikimate + NADPH + H+
   enzyme: 3-dehydroshikimate dehydrogenase, encoded by AT3G06350; evidence: PMID 16784230, 18633119, 18431481. Note: DHQ-SDH is a multifunctional enzyme. The enzyme atalyzes two consecutive reactions in the shikimate biosynthesis pathway, transforming 3-dehydroquinate (DQ) to 3-dehydroshikimate (DHS) and then to shikimate [PMID 16784230]. In addition, the enzyme can catalyze the oxidation of 3-dehydroshikimate to 3,5-didehydroshikimate, which immidiately and spontaneously rearranges to form gallate [PMID 21279669]. The enzyme has been co-crystalized with a few different substrates to elucidate its structure and bifunctional behavior [PMID 16784230]. These studies reveal that the enzyme has a concave architecture that places the active sites for the two different enzymatic activities in a face-to-face arrangement. Two compounds associated with the first reaction DQ and DHS can be siphoned off into quinate metabolic pathways. While quinates may act as important anti-herbivory and cell wall precursor compounds, it is likley important for plants to maintain a constant flux through the shikimate pathway. The bifunctional nature of this enzyme may promote that outcome by creating a higher effective concentration of DHS at the shikimate dehydrogenase active site, thus reducing the tendency for DHS to exit the chorismate biosynthetic pathway [PMID 16784230]. A series of single amino-acid change shikimate dehydrogenase active site mutants were tested in vitro to better understand this phenomenon [PMID 16784230]. The dehydroquinate dehydratase activity was not extensively characterized, but, when DQ was added to the DHQ-SDH crystal, it led to the formation of a Lys-241-dehydroshikimate Schiff base in the dehydroquinate dehydratase active site. This protein is localized to the cholorplast [PMID 18633119] and may be present in the stroma [PMID 18431481]. Studies on DHQ-SDH were performed using a truncated version of the protein lacking the first 88-amino acids of the full-length protein. They are predicted to serve as the N-terminal transit peptide directing this protein to the chloroplast [PMID 16784230].
3. 3,5-didehydroshikimate => gallate (spontaneous)

Genes (1): MEE32

Pathway name: gallate biosynthesis

Identifier: PWY-6707
Pathway class: Aromatic Compound Biosynthesis
References: PMID 21279669, 11423141, 9325260, 15474568

Summary:
Supporting evidence for this pathway in Arabidopsis thaliana col: Enzyme(s) that catalyzes one or more of the key reactions in this pathway were predicted in Arabidopsis thaliana col. Summary from MetaCyc: Gallate is an essential precursor for many plant secondary metabolites, particularly "hydrolyzable tannins such as gallo- and ellagitannins [PMID 11423141]. Both plants and fungi produce high concentrations of gallate [PMID 9325260], while bacteria are known to produce small amounts. An early intermediate of the shikimate pathway, 3-dehydroshikimate, has been implicated as a potential precursor for gallate synthesis in plants [PMID 15474568]. A careful study has revealed that gallate is formed from 3-dehydroshikimate by the action of Bifunctional 3-dehydroquinate dehydratase/shikimate dehydrogenase, chloroplastic, a multifunctional enzyme that also catalyzes the reversible reduction of 3-dehydroshikimate to shikimate [PMID 21279669]. In the presence of NADPH the enzyme catalyzes reduction of 3-dehydroshikimate, and in the presence of NADP+ it catalyzes its oxidation to 3,5-didehydroshikimate, an unstable compound that undergoes a spontaeous and rapid rearrangement to gallate. This observation has been confirmed by several methods. Overexpression of cloned shikimate dehydrogenase from Juglans regia in Nicotiana tabacum resulted in increase of over 500% in the accumulation of gallate. In addition, shikimate dehydrogenase enzymes that were purified from several plants, as well as the bacterium Escherichia coli, were shown to produce gallate in vitro [PMID 21279669].
